Organism: Homo sapiens
Source: CollecTRI2
Regulator class: other regulator or complex
Content: signed links from curated resources and from text mining of abstracts (ExTRI2); counts in brackets are statements of an increase or a decrease

Activated targets (1):
- RHOA (ras homolog family member A): Pavlidis2021 (4 up, 0 down); PMID 20383141

Regulator: SKP2 (S-phase kinase associated protein 2)
